4-hydroxyphenylacetaldehyde oxime monooxygenase
EC 1.14.14.37
Class: Oxidoreductases > Acting on paired donors, with incorporation or reduction of molecular oxygen > With reduced flavin or flavoprotein as one donor, and incorporation of one atom of oxygen into the other donor
Systematic name: (E)-4-hydroxyphenylacetaldehyde oxime,[reduced NADPH---hemoprotein reductase]:oxygen oxidoreductase
Also called: 4-hydroxybenzeneacetaldehyde oxime monooxygenase; cytochrome P450II-dependent monooxygenase; NADPH-cytochrome P450 reductase (CYP71E1); CYP71E1; 4-hydroxyphenylacetaldehyde oxime,NADPH:oxygen oxidoreductase

[Reaction]
  (E)-4-hydroxyphenylacetaldehyde oxime + [reduced NADPH---hemoprotein reductase] + O2 = (S)-4-hydroxymandelonitrile + [oxidized NADPH---hemoprotein reductase] + 2 H2O (overall reaction)
  (1a) (E)-4-hydroxyphenylacetaldehyde oxime = (Z)-4-hydroxyphenylacetaldehyde oxime
  (1b) (Z)-4-hydroxyphenylacetaldehyde oxime = 4-hydroxyphenylacetonitrile + H2O
  (1c) 4-hydroxyphenylacetonitrile + [reduced NADPH---hemoprotein reductase] + O2 = (S)-4-hydroxymandelonitrile + [oxidized NADPH---hemoprotein reductase] + H2O

[Reactions in KEGG]
  (E)-4-Hydroxyphenylacetaldehyde oxime + [Reduced NADPH---hemoprotein reductase] + Oxygen <=> (S)-4-Hydroxymandelonitrile + [Oxidized NADPH---hemoprotein reductase] + 2 H2O (R05728)
  (E)-4-Hydroxyphenylacetaldehyde oxime <=> (Z)-4-Hydroxyphenylacetaldehyde oxime (R11442)
  (Z)-4-Hydroxyphenylacetaldoxime <=> 4-Hydroxyphenylacetonitrile + H2O (R04306)
  4-Hydroxyphenylacetonitrile + Oxygen + [Reduced NADPH---hemoprotein reductase] <=> (S)-4-Hydroxymandelonitrile + [Oxidized NADPH---hemoprotein reductase] + H2O (R02708)

[Substrates]
  (E)-4-hydroxyphenylacetaldehyde oxime; [reduced NADPH---hemoprotein reductase]; O2; (Z)-4-hydroxyphenylacetaldehyde oxime; 4-hydroxyphenylacetonitrile

[Products]
  (S)-4-hydroxymandelonitrile; [oxidized NADPH---hemoprotein reductase]; H2O; (Z)-4-hydroxyphenylacetaldehyde oxime; 4-hydroxyphenylacetonitrile

[Pathways]
  Cyanoamino acid metabolism (map00460)
  Metabolic pathways (map01100)
  Biosynthesis of secondary metabolites (map01110)

[Comment]
  This cytochrome P-450 (heme thiolate) enzyme is involved in the biosynthesis of the cyanogenic glucoside dhurrin in sorghum. It catalyses three different activities - isomerization of the (E) isomer to the (Z) isomer, dehydration, and C-hydroxylation.

[Orthologs]
  4-hydroxyphenylacetaldehyde oxime monooxygenase (CYP71E1, K13029)

[History]
  EC 1.14.14.37 created 2000 as EC 1.14.13.68, modified 2005, transferred 2016 to EC 1.14.14.37

[References]
  MacFarlane IJ et al. The in vitro biosynthesis of dhurrin, the cyanogenic glycoside of Sorghum bicolor. J Biol Chem 250:4708-13 (1975) PMID:237909
  Shimada M and Conn EE. The enzymatic conversion of p-hydroxyphenylacetaldoxime to p-hydroxymandelonitrile. Arch Biochem Biophys 180:199-207 (1977) PMID:193443
  Busk PK and Moller BL. Dhurrin synthesis in sorghum is regulated at the transcriptional level and induced by nitrogen fertilization in older plants. Plant Physiol 129:1222-31 (2002) PMID:12114576
  Kristensen C et al. Metabolic engineering of dhurrin in transgenic Arabidopsis plants with marginal inadvertent effects on the metabolome and transcriptome. Proc Natl Acad Sci U S A 102:1779-84 (2005) PMID:15665094
  Clausen M et al. The bifurcation of the cyanogenic glucoside and glucosinolate biosynthetic pathways. Plant J 84:558-73 (2015) PMID:26361733
